RHEA:35683: hexadecasphinganine + NADP(+) = 3-oxohexadecasphinganine + NADPH + H(+)

Left side:
- hexadecasphinganine [hexadecasphinganine(1+)]: CHEBI:71009; formula C16H36NO2, charge 1; SMILES CCCCCCCCCCCCC[C@@H](O)[C@@H]([NH3+])CO
- NADP(+) [NADP(3−)]: CHEBI:58349; formula C21H25N7O17P3, charge -3; SMILES NC(=O)c1ccc[n+]([C@@H]2O[C@H](COP(=O)([O-])OP(=O)([O-])OC[C@H]3O[C@@H](n4cnc5c(N)ncnc54)[C@H](OP(=O)([O-])[O-])[C@@H]3O)[C@@H](O)[C@H]2O)c1
Right side:
- 3-oxohexadecasphinganine [3-dehydrohexadecasphinganine(1+)]: CHEBI:71007; formula C16H34NO2, charge 1; SMILES CCCCCCCCCCCCCC(=O)[C@@H]([NH3+])CO
- NADPH [NADPH(4−)]: CHEBI:57783; formula C21H26N7O17P3, charge -4; SMILES NC(=O)C1=CN([C@@H]2O[C@H](COP(=O)([O-])OP(=O)([O-])OC[C@H]3O[C@@H](n4cnc5c(N)ncnc54)[C@H](OP(=O)([O-])[O-])[C@@H]3O)[C@@H](O)[C@H]2O)C=CC1
- H(+) [hydron]: CHEBI:15378; formula H, charge 1; SMILES [H+]
Reaction SMILES (left to right): CCCCCCCCCCCCC[C@@H](O)[C@@H]([NH3+])CO.NC(=O)C1=CC=C[N+]([C@@H]2O[C@H](COP(=O)([O-])OP(=O)([O-])OC[C@H]3O[C@@H](N4C=NC5=C4N=CN=C5N)[C@H](OP(=O)([O-])[O-])[C@@H]3O)[C@@H](O)[C@H]2O)=C1>>CCCCCCCCCCCCCC(=O)[C@@H]([NH3+])CO.NC(=O)C1=CN([C@@H]2O[C@H](COP(=O)([O-])OP(=O)([O-])OC[C@H]3O[C@@H](N4C=NC5=C4N=CN=C5N)[C@H](OP(=O)([O-])[O-])[C@@H]3O)[C@@H](O)[C@H]2O)C=CC1.[H+]
Status: approved, chemically balanced.

Literature: PMID:19648650
